Causal activity model. Organism: Homo sapiens.

1. chemokine activity, enabled by CCL24 [PMID 10072545]
   input: CCR3 [PMID 10913244]
   occurs in: extracellular region [GO_REF:0000033]
   part of: cell chemotaxis [PMID 9104803]
   directly positively regulates (+) step 2 (CCR3 C-C chemokine receptor activity) [PMID 10072545]
2. C-C chemokine receptor activity, enabled by CCR3 [PMID 8642344]
   input: GNA14 [PMID 18406577]
   occurs in: plasma membrane [PMID 28994588]
   part of: phospholipase C-activating G protein-coupled receptor signaling pathway (part of cell chemotaxis) [PMID 18406577]
   directly positively regulates (+) step 3 (GNA14 G protein activity) [PMID 8642344]
3. G protein activity, enabled by GNA14 [PMID 10191087]
   input: PLCB2 [PMID 26377666]
   occurs in: cytoplasm [GO_REF:0000033]
   part of: phospholipase C-activating G protein-coupled receptor signaling pathway (part of cell chemotaxis) [PMID 18406577]
   directly positively regulates (+) step 4 (PLCB2 phosphatidylinositol-4,5-bisphosphate phospholipase C activity) [PMID 10191087]
4. phosphatidylinositol-4,5-bisphosphate phospholipase C activity, enabled by PLCB2 [PMID 9188725]
   occurs in: cytoplasm [GO_REF:0000033]
   part of: phospholipase C-activating G protein-coupled receptor signaling pathway (part of cell chemotaxis) [PMID 18406577]

Gene products: CCL24, CCR3, GNA14, PLCB2

Model: CCL24-CCR3 axis involved in cell chemotaxis (Human)